Organism: Saccharomyces cerevisiae S288C
Source: Gene Ontology annotations (SGD)

Targets (3):
- DOT1 (Q04089), histone methyltransferase DOT1: target of protein serine/threonine kinase activity, direct assay, PMID 38270553
- RCK2 (S000004238), serine/threonine protein kinase RCK2: target of MAP kinase activity, direct assay, during or as part of cellular response to osmotic stress, PMID 10805732
- NET1 (S000003612), Net1p: target of MAP kinase activity, direct assay, PMID 32265285

Protein: HOG1
Regulator gene: S000004103, mitogen-activated protein kinase HOG1
